# Orsellinate-[acp]
KEGG compound C21343

[Properties]
Formula: C8H7O3SR

[Reactions]
Acetyl-CoA + 3 Malonyl-CoA + Acyl-carrier protein <=> Orsellinate-[acp] + 4 CoA + 3 CO2 + H2O (R11412, EC 2.3.1.-)
S-Adenosyl-L-methionine + Orsellinate-[acp] <=> S-Adenosyl-L-homocysteine + 2-Methoxyorsellinate-[acp] (R11413, EC 2.1.1.-)

[Pathways]
Biosynthesis of enediyne antibiotics (map01059)
Metabolic pathways (map01100)
Biosynthesis of secondary metabolites (map01110)

[Modules]
Calicheamicin biosynthesis, calicheamicinone => calicheamicin (M00833)
Calicheamicin orsellinate moiety biosynthesis, malonyl-CoA => orsellinate-ACP => 5-iodo-2,3-dimethoxyorsellinate-ACP (M00834)

[Cross-references]
PubChem: 319902582
